Organism: Homo sapiens
Source: TRRUST v2
Content: regulatory links found by sentence-based text mining and checked by hand

Activated targets (7):
- APOC3 (apolipoprotein C3): PMID 16891307
- PCK2 (phosphoenolpyruvate carboxykinase 2, mitochondrial): PMID 16891307
- MFN2 (mitofusin 2): PMID 17828388
- APOA5 (apolipoprotein A5): PMID 16891307
- OTC (ornithine transcarbamylase): PMID 16891307
- ALDOB (aldolase, fructose-bisphosphate B): PMID 16891307
- CYP7A1 (cytochrome P450 family 7 subfamily A member 1): PMID 16891307

Targets, direction not stated (2):
- CYP2C9 (cytochrome P450 family 2 subfamily C member 9): PMID 16882880
- MLYCD (malonyl-CoA decarboxylase): PMID 16434556

Transcription factor: PPARGC1A (PPARG coactivator 1 alpha)
